Enzyme: glucose-6-phosphate 3-dehydrogenase
EC 1.1.1.361
Class: Oxidoreductases > Acting on the CH-OH group of donors > With NAD+ or NADP+ as acceptor
Systematic name: D-glucose-6-phosphate:NAD+ oxidoreductase
Also called: ntdC (gene name)

## Reaction
- D-glucose 6-phosphate + NAD+ = 3-dehydro-D-glucose 6-phosphate + NADH + H+

## Reactions in KEGG
- D-Glucose 6-phosphate + NAD+ <=> 3-Dehydro-D-glucose 6-phosphate + NADH + H+ (R10519)

## Substrates
- D-glucose 6-phosphate; NAD+

## Products
- 3-dehydro-D-glucose 6-phosphate; NADH; H+

## Pathways
- Biosynthesis of various antibiotics (map00998)
- Metabolic pathways (map01100)
- Biosynthesis of secondary metabolites (map01110)

## Comment
- The enzyme, found in the bacterium Bacillus subtilis, is involved in a kanosamine biosynthesis pathway.

## Orthologs
- glucose-6-phosphate 3-dehydrogenase (ntdC, K18652)

## History
- EC 1.1.1.361 created 2013

## References
- Vetter ND et al. A previously unrecognized kanosamine biosynthesis pathway in Bacillus subtilis. J Am Chem Soc 135:5970-3 (2013) PMID:23586652
